Acta2 (MGI:MGI:87909)
GO-CAM causal activity model. Organism: Mus musculus.

Annotated activities:
- Acta2 acts causally upstream of or within regulation of blood pressure [mutant phenotype: PMID 11053242]
- Acta2 acts causally upstream of or within vascular associated smooth muscle contraction [mutant phenotype: PMID 11053242]
- Acta2 has protein binding; input Rabl2; occurs in testis [physical interaction: PMID 23055941]
Other statements:
- Acta2 (located in actin cytoskeleton (part of stromal cell; part of testis)) [direct assay: PMID 17882221]
- Acta2 (located in actin cytoskeleton) [sequence orthology: PMID 8616889]
- Acta2 (located in cytoplasm (part of hepatic stellate cell)) [direct assay: PMID 29636669]
- Acta2 (located in cytoplasm (part of myoblast)) [direct assay: PMID 17717145]
- Acta2 (located in cytoplasm) [direct assay: PMID 21708977]
- Acta2 (located in cytoplasm) [direct assay: PMID 35087169]
- Acta2 (located in cytoskeleton (part of lung)) [direct assay: PMID 16989802]
- Acta2 (located in motile cilium) [direct assay: PMID 35087169]
- Acta2 (located in smooth muscle contractile fiber (part of heart)) [direct assay: PMID 18332105]
- Acta2 (located in smooth muscle contractile fiber (part of smooth muscle tissue)) [direct assay: PMID 18332105]